Heme O biosynthesis in Caldivirga maquilingensis (strain ATCC 700844 / DSM 13496 / JCM 10307 / IC-167)

Class: Porphyrin-containing compound metabolism

Sub-pathway: heme O from protoheme
Step 1 of 1: Protoheme IX farnesyltransferase, gene ctaB (Cmaq_0520), UniProt A8MC59, EC 2.5.1.141
  heme b + (2E,6E)-farnesyl diphosphate + H2O = Fe(II)-heme o + diphosphate [RHEA:28070]
  Location: Cell membrane; Multi-pass membrane protein
  Function: Converts heme B (protoheme IX) to heme O by substitution of the vinyl group on carbon 2 of heme B porphyrin ring with a hydroxyethyl farnesyl side group.
  Evidence for the pathway: by sequence model
